ZNF354B: pathway-derived functional interactions
Reactome functional interaction network. Organism: Homo sapiens.

- ZNF354B is acted on by [expression control] SIX5.